Riboflavin biosynthesis in Wolbachia sp. subsp. Brugia malayi (strain TRS)

Class: Cofactor biosynthesis

Sub-pathway: riboflavin from 2-hydroxy-3-oxobutyl phosphate and 5-amino-6-(D-ribitylamino)uracil
Step 1 of 2: 6,7-dimethyl-8-ribityllumazine synthase, gene ribH (Wbm0189), UniProt Q5GT94, EC 2.5.1.78
  (2S)-2-hydroxy-3-oxobutyl phosphate + 5-amino-6-(D-ribitylamino)uracil = 6,7-dimethyl-8-(1-D-ribityl)lumazine + phosphate + 2 H2O + H(+) [RHEA:26152]
  Evidence for the pathway: by sequence model
